GLIS3 (Homo sapiens): relations recorded in Comparative Toxicogenomics Database
Gene-to-gene relations here were derived automatically, often by joining two papers through a shared chemical. They need not mean that one gene acts on the other.

GLIS3 has its expression controlled by NOG [PMID 27188386]; TGFB1 [PMID 30165855].
GLIS3 is affected by (-)-epigallocatechin 3-gallate [PMID 22079256]; 17beta-estradiol [PMID 20106945, 30165855]; 17beta-hydroxy-5alpha-androstan-3-one [PMID 29581250]; 4,4'-sulfonyldiphenol [PMID 31601247]; N(alpha)-methyl-L-tryptophan [PMID 31054353]; aflatoxin B1 [PMID 27153756]; all-trans-retinoic acid [PMID 21934132]; aristolochic acid A [PMID 33212167]; belinostat [PMID 26272509]; benzo[a]pyrene [PMID 19770486, 20064835, 20106945, 27901495]; bisphenol A [PMID 31601247]; butan-1-ol [PMID 29432896]; chromium(6+) [PMID 30690063]; cisplatin [PMID 27392435]; crocidolite asbestos [PMID 17331233]; cyclosporin A [PMID 20106945, 27989131]; diethylstilbestrol [PMID 36621641]; dorsomorphin [PMID 27188386]; doxorubicin [PMID 29803840]; entinostat [PMID 26272509, 27188386]; ethanol [PMID 29432896]; fulvestrant [PMID 31601247]; isobutanol [PMID 29432896]; lead(0) [PMID 28903495]; mercury dibromide [PMID 26272509, 27188386].
GLIS3 is affected by methylmercury chloride [PMID 28001369]; nickel atom [PMID 24768652, 25583101]; nickel sulfate [PMID 22714537]; p-chloromercuribenzoic acid [PMID 26272509, 27188386]; panobinostat [PMID 26272509, 27188386]; paracetamol [PMID 29067470]; perfluorononanoic acid [PMID 32588087]; phenylmercury acetate [PMID 26272509, 27188386]; potassium chromate [PMID 22079256, 22714537]; sodium arsenite [PMID 22714537]; trichostatin A [PMID 24935251, 26272509, 27188386]; triclosan [PMID 30510588]; valproic acid [PMID 17292431, 23179753, 24383497, 24935251, 25979313, 26272509 and 3 more].